Organism: Janthinobacterium sp. (strain Marseille) (Minibacterium massiliensis)

Sub-pathway: S-adenosyl-L-methionine from L-methionine
Step 1 of 1: S-adenosylmethionine synthase, gene metK (mma_3198), UniProt A6T2Z1, EC 2.5.1.6
  L-methionine + ATP + H2O = S-adenosyl-L-methionine + phosphate + diphosphate [RHEA:21080]
  Cofactors: Mg(2+), K(+)
  Location: Cytoplasm
  Evidence for the pathway: by sequence model

Pathway: S-adenosyl-L-methionine biosynthesis (amino-acid biosynthesis) in Janthinobacterium sp. (strain Marseille) (Minibacterium massiliensis).
